EC 1.3.1.26, dihydrodipicolinate reductase (SABIO-RK enzyme)
Other names: (S)-2,3,4,5-tetrahydropyridine-2,6-dicarboxylate:NAD(P)+ oxidoreductase; dihydrodipicolinic acid reductase; 2,3,4,5-tetrahydrodipicolinate:NAD(P)+ oxidoreductase
Class: Oxidoreductases > Acting on the CH-CH group of donors > With NAD(+) or NADP(+) as acceptor

Reactions measured:
- NAD+ + 2,3,4,5-Tetrahydrodipicolinate <-> NADH + H+ + L-2,3-Dihydrodipicolinate
- NADP+ + 2,3,4,5-Tetrahydrodipicolinate <-> H+ + NADPH + L-2,3-Dihydrodipicolinate